Caption: ‘(+)’ indicates a pharmacological agent or factor that promotes and/or enhances crop contractions. ‘(−)’ indicates a pharmacological agent or factor that inhibits crop contractions. White or black solid arrows indicate presumed target or mechanism of the pharmacological agent or factor. Green arrows indicate a signaling pathway. Yellow arrows indicate a contractile signal. ‘??’ indicates unknown or hypothesized. See text for details.
Paper: Physiological characterization and regulation of the contractile properties of the mosquito ventral diverticulum (crop). Travis L. Calkins, et al. J Insect Physiol. ;103:98-106. PMC5708170, F7
Pathway figure: Physiological characterization and regulation of the contractile properties of the mosquito ventral diverticulum (crop)
